A biochemical reaction

## Equation
alpha-L-Rhamnose <=> beta-L-Rhamnose

## Compounds
beta-L-Rhamnose (C02338, C6H12O5)
alpha-L-Rhamnose (C02476, C6H12O5)

## Substrate-product pairs
beta-L-Rhamnose / alpha-L-Rhamnose (RC00563)

Name of this reaction: L-rhamnopyranose 1-epimerase
KEGG reaction R10819

## Enzymes
L-rhamnose mutarotase (EC 5.1.3.32)

## Orthologs
L-rhamnose mutarotase (rhaM, K03534): E. coli rhaM
